Reaction: 1-O-(trans-sinapoyl)-beta-D-glucose + anthocyanin A9 = anthocyanin A11 + H(+) + (E)-sinapate
Mass and charge balanced.

The same reaction in each source database:
- MetaCyc: 1-O-sinapoyl-beta-D-glucose + arabidopsis anthocyanin A9 => arabidopsis anthocyanin A11 + sinapate + H+

Names: cyanidin 3-O-[2"-O-(2"'-O-(sinapoyl) xylosyl) 6"-O-(p-O-(glucosyl)-p-coumaroyl) glucoside] 5-O-[6""-O-(malonyl) glucoside] acylglucose glucosyltransferase
EC numbers: 2.4.1
Source identifiers: MetaCyc RXN-15333
MetaNetX MNXR196863
